Pathway figure: Possible model of the signaling pathway that mediates mechanical stress-induced root growth cessation in Arabidopsis
Paper: Ethylene signaling plays a pivotal role in mechanical-stress-induced root-growth cessation in Arabidopsis thaliana. Takashi Okamoto, et al. Plant Signal Behav. 2019;14(11):1669417. PMC6804722, F2

Caption: A possible model of the signaling pathway that mediates mechanical stress-induced root growth cessation in Arabidopsis. This model is simplified and additional pathways could exist.
